Transcription factor: E2f2 (E2F transcription factor 2)
Organism: Drosophila melanogaster
Source: DroID transcription factor to gene interactions

Targets from modENCODE-24-JAN-11 (2357):
CG14965, CG6695, Septin4, Hip14, CG17186, CG13380, PolE1, angel, CG6791, CG13760, CG2794, Rac1, pippin, CG10171, CG8191, CG10405, corolla, hebe, Btk, CG42637, Hpf1, l(1)G0289, CG31516, GAPsec, Iswi,
NANS, Ctf4, Past1, X11L, CG6788, RpL18A, ND-24, mre11, sws, Deaf1, nocte, CG12391, kermit, CG1463, stil, CG12253, Stim, Mybbp1A, Gint3, Hou, CG9114, Shmt, FLASH, CG10383, CG8067,
kto, Pp1-87B, Tim17b1, CG31495, SmD1, CG8520, T3dh, aln, CG11403, AcCoAS, FBgn0032915, mtsh, Doa, Gbeta76C, CG2200, Tgi, CG5885, ash2, Der-2, CG14183, didum, CG32485, Sse, CG9406, Nup58,
CG6136, Ufc1, Dlg5, jb, Septin2, CG18004, Rab9, eIF3c, lectin-24Db, CG16753, CG8136, CG14721, spi, ND-19, Rab32, mtm, TTLL4B, G6P, Pi3K92E, CR30409, CG6428, NdufV3, CG14610, Ack-like, Gdap2,
Acox3, CG34012, dup, vito, Snx6, CG1307, Acat2, FBgn0013984, CG15362, ppl, LTV1, not, Scgalpha, CG14683, CG7379, BckdhA, fabp, CG6700, CG33679, ppk6, CG31886, Su(var)3-7, Naa20A, CG7650, CG17658,
CG8461, ppk29, Atg6, Pmvk, Rsf1, FBgn0053092, Torsin, CG9951, opm, RluA-2, Vha68-1, sle, Synj, FBgn0032906, nmdyn-D7, Psf1, CG4041, ATP7, CG7800, Rpn11, mIF3, Lac, CG34288, CG8531, FBgn0039177,
ari-2, CG9578, CG30467, CG8389, CG11658, CanB2, Pgant4, galla-2, FBgn0259917, RhoGAP54D, Sod2, cni, CG1983, TfIIEalpha, PpV, Gr59e, l(3)psg2, CG8001, CG7536, rgr, ck, Usp1, l(3)neo43, tej, Vps53,
CG8435, CG34195, eIF3j, HP4, CG8399, Art1, AnxB11, CG17141, fs(1)h, Lrch, cdm, CG8405, Zn72D, nopo, ApepP, CG12236, CycA, EndoG, Cpr65Ec, gfzf, mEFTu1, Det, Rtf1, Pi3K21B, CG10561,
Rpi, Dtd, NAT1, stas, Phb1, Acsl, Rnf146, CtsB, Nop10, mRpL30, Polr3D, B4, E2f2, key, CG32573, CG32795, del, CG4594, COX7AL2, Ance, egl, CG34183, blp, COX7AL, Plap,
Atox1, Argl, HLH4C, Raf, barr, Rae1, Tfb4, Nup214, Mvk, CG5262, CG32856, Srx, Magi, pzg, Wdr59, CG14488, CG8475, sta, Psf2, Rabex-5, COX7A, Tim9b, Sas-4, CG43066, CG7920,
Septin1, CG31365, Pcif1, CG5567, Drat, m-cup, Rtel1, Cyp1, Ptp10D, CG8420, Pgant3, EMC2B, CG14591, slmb, CG9967, Aladin, CG31776, CG15530, CG34015, CG18596, Cubn2, Ptpmeg, RpS14a, Patronin, raskol,
CG3149, px, CG14507, bel, Lk6, CG5021, CG33172, jing, AlaRS-m, Polr1B, SF2, trc, Rab27, Orc6, Nf1, CG9084, Coq5, GstT2, CG15117, Rab39, Sik2, CG13386, CG31743, Cep97, TTLL4A,
Dhdds, Fancl, CG17646, Paip2, sea, CG11596, Hsp110, Reg-2, tws, CG31381, GstO1, CG8010, CG8319, Atx2, T48, fab1, wek, SERCA, ras, Idh3a, CG3407, CG3556, lqf, ArgRS, Yip1d1,
htt, CG10139, plu, ida, CG12576, dor, CG7483, CG31460, Patsas, CG5715, FBgn0030294, Jupiter, Ssdp, eIF3b, Zw10, Gpdh1, Arf1, Gem3, CG11134, Aldh-III, mars, Df31, CG7546, CG32832, Cyp6g1,
CG17219, Uros2, CG7966, Snx16, scf, spdi, Spindly, CG5478, CG13933, Lrrk, Nct, CG8204, CG4884, CG12811, Taz, MED24, vis, Pmi, wds, PIG-O, ReepA, CG14480, CkIalpha, Rm62, CG42306,
CG15213, CG5359, grp, CG11030, Sf3a1, CG14903, pirk, CG4025, Nthl1, btn, tacc, CG12920, Cdc50, Mcm5, crim, r-l, Tbca, CG7272, Atac3, OstDelta, Irk3, MRG15, Bgb, Rip11, CG5180,
mRpL22, mRpL14, l(2)k01209, Rab35, Nup54, FBgn0053199, Itgbn, tant, Pcmt, CG14220, CIAPIN1, CG8839, aux, CG12883, svr, Ubc4, Efa6, CG14715, DNAlig1, Spg7, mus301, att-ORFB, mRpS17, RhoGAP5A, Upf3,
CG6171, SmD3, Reck, superdeath, Med, GNBP3, CG11703, asRNA:CR42254, Tcs5, CG5174, CG1598, RagC-D, PIG-Wa, osi, Hsdl2, CG11396, loqs, CG11674, Grip71, Nt5a, Fkbp12, icln, CG14657, Trxr1, mnb,
RPA1, Pcl, CG8237, CG31957, CG14983, Naa40, mRpL42, Vps37B, CG10324, Pop1, CG32262, CG15347, dgrn, Prx2, CG33981, Tmem43, Gr59f, mbt, eIF4G2, CG12182, CG15771, Fen1, CG30159, CG11444, Trl,
Tsc1, CG10853, DppIII, Mekk1, CG30059, Set, CG6678, CG7903, CG32221, Gli, rec, Hacl, SkpB, CG6724, MagR, CG15706, mus81, FBgn0035002, 14-3-3epsilon, Shark, Fmr1, Hmt-1, jar, wge, AIMP2,
Spred, Mettl4, Poc1, TfIIS, CG17746, Atg13, CG13319, RagA-B, Hr39, CG33170, mthl14, wac, Sap30, CG34396, CG5447, CG11257, Rad17, Prip, CG15701, yellow-f2, Cortactin, beag, SdhA, FASN1, CoRest,
Sec71, Irp-1B, nanos, CG34242, Naus, Prps, Kr-h2, SREBP, trbl, cal1, Art7, CG5515, CG17834, Acox57D-p, FBgn0026370, Ask1, Alh, CG1603, Phs, cana, achi, CG9215, piwi, stx, bif,
Spn55B, Cdk1, Ntf-2, Br140, CG14969, CG3402, woc, Ccm3, RNaseX25, Smyd4-4, hop, Tom40, CG16985, CG7987, CG8321, Ptp99A, CG1116, Nup43, Bka, esc, Axs, mxc, BBS1, unc, Gdi,
eIF4H1, CG2875, GM130, ppan, CG13560, indra, CG31636, CG4338, CG33090, sicily, Rif1, CG31344, CG14207, CG10516, CG3939, CG11456, CG7878, CG8860, LeuRS-m, cyst, CG13365, Bro, CycB, Usp10, CG8765,
CG3625, Tbp, Sec20, Opa1, Nmdmc, CG42340, CG10747, mip130, CG33695, CG3420, ZnT35C, inc, CG4975, REPTOR, fs(2)ltoPP43, Nhe3, raptor, Nep7, CG8401, flr, Drak, Srp72, Shawn, sti, CG14879,
regucalcin, CG2218, CG3618, Tektin-C, Camp, bora, Tti1, bgcn, gny, Dlish, neb, CG7352, GstE14, Dbp21E2, CG2147, CG42258, drk, CG9706, Hsp83, Mt2, bam, RpL34a, CG5664, CRIF, ValRS-m,
Lk, AQP, GatB, a10, Blos2, Rcd-1, Pbp45, twin, PpD3, CG1354, magu, CG8726, FBXO11, CG6927, Debcl, CG4390, CG8642, FBgn0259234, Rnp4F, Ir60e, CASK, IntS6, P5CDh1, CG6650, ca,
Sec61alpha, Bet5, MESR4, CG10195, e(y)3, CG13151, Tpc1, NtR, CG8460, CG11110, Obp93a, Pym, sigmar, a6, CG6420, CG9917, CG11052, tara, CSN3, nudE, CG9154, rg, apt, FBgn0259704, AANATL4,
Prtl99C, eEFSec, inaE, Myo31DF, Grip75, cno, Mi-2, prtp, CG17841, CG8745, BCL7-like, GABPI, RpL7-like, COX4, CG3808, Nasp, RhoGEF3, CG17806, chk, rod, Rbm13, gwl, Opbp, Boh2, pasi2,
Acf, dob, ND-B14.5A, Polr2M, FBgn0022772, CG9801, CG9875, pug, CG8195, Dhrs4, Nse1, Tango10, CG11333, CG32091, CAHbeta, CG32069, CG11342, CG30389, CG32599, Sld5, CG14414, CG1663, CG34214, CG5114, Dref,
moi, CG11089, lin-52, CG34296, Ing3, AGO2, CG15445, CG13373, CG8366, CG8679, FBgn0034496, bbc, MTF-1, Arpc1, CG31457, CG7006, Septin5, BubR1, Trc8, Ugt36A1, Rrp42, CG6878, Prosalpha5, Fcp3C, kst,
CG4984, CG2258, eIF3g1, CG3663, CG31122, Neb-cGP, cyp33, SrpRbeta, HDAC6, aus, cn, CG32022, CG32579, RpS13, alpha-Est1, fra, CG3726, CG5532, Ldaf1, Sec10, Flad1, Nsf2, mRpL41, Pask, dpa,
Hsp22, Arpc3A, FBgn0031842, CSN7, CG3652, CG31752, Ppcs, CG10874, RpS11, CG32428, ckn, MCPH1, CG11123, CG2656, Mgat1, CG9257, mRNA-cap, Bre1, CG6937, Dci, CG31278, Trmt61, bs, Abl, CG10338,
CG14252, ball, kat80, CG9536, CG15561, AIMP3, CG7275, CG7137, Sfxn1-3, CG7798, SNRPG, Tsen15, MED30, Git, Dgat2, Nf-YB, p53, mTor, Grp170, JhI-21, CCDC53, WRNexo, P32, CG4278, FBgn0263131,
CycY, CG15336, CG15814, mus304, Obp47b, CG9630, Lnpk, CSN4, CG3500, Mst36Fb, U3-55K, CG12948, hlk, FBgn0028974, Wdr81, FBgn0036998, Syx6, Tao, CG10098, Mettl2, Drsl1, Aatf, CG10927, CPT2, PIG-H,
CG12379, CG8526, CG8326, Alg12, Hsp60A, Gr63a, unc-119, Tsp97E, Zasp66, CAH3, Rpt3R, Zmynd8, pch2, CG1907, Orp8, Ubi-p63E, Dpit47, Bub3, Rgl, Sarm, rictor, CG13625, form3, GILT2, CG9646,
CG6000, Ubr1, CG2811, CG1896, CG6325, CG1486, CLS, Os-C, pad, CG12065, CG10444, TAF1B, RpL36, CG13871, CG12824, Sin3A, x16, tok, CG11562, cib, Ugt35D1, prel, Kpc1, Ak6, Cirl,
Golgin97, CG11825, CG15019, MKP-4, Ube4A, HEATR2, Tmhs, CG5250, CG34376, dare, EMC7, CG5726, Nt5b, Rbcn-3B, Fit1, pita, TMEM216, Uba5, CG14563, Tm1, Rev1, nito, polo, CG7824, her,
Pfdn5, Hira, Vps51, rig, CG15708, Vml, CG14671, rngo, VhaM9.7-c, Rrp40, CG4678, CG2887, CG6923, Ilp5, CG18549, CG6654, Atg18b, tun, FBgn0261593, Rpt2, Gale, CG4497, mh, mRpL33, FANCI,
Karybeta3, SCCRO3, Gr59a, p24-1, Tgs1, amrt, CG33986, PolD2, p47, CG14693, TP53INP, CG5276, Ndc1, Nup153, E(bx), CG6236, Mnn1, ttv, Ada3, FBgn0021818, Mlh1, cmet, CG14712, CG6729, CG4598,
norpA, Gyc76C, Pop5, puf, CG30349, FBgn0030170, Irc, Pdrg1, CG18262, mge, CG4098, CCT3, AnxB9, CG6652, GramD1B, CG2698, CG7407, Acp98AB, CG8046, ea, CG5157, CG5065, sunn, PolA2, Remo,
CG11151, Nipsnap, mRpS18A, Cdk4, Abp1, Pkc98E, CG10600, FBgn0038220, Dp, Stat92E, Fancd2, CG34208, CG10565, Pms2, Ogdh, wgn, Lerp, CG8617, RpS4, ClC-c, Blos4, CG16863, EMC1, Sdhaf3, Hmbs,
kuk, Gr89a, lds, pic, row, CG2889, ox, His3.3B, CG6094, Mtr3, CG34164, alpha-Est6, twr, hpo, Nepl8, CG5026, Sar1, TfIIFbeta, Akt, ohgt, Brr2, CG30394, CG33474, RpS5a, CG8837,
CG13084, Syx17, cnn, ACOX1, Mcm2, CG8777, flfl, exu, CG6712, CG9068, Mesh1, RpS29, Lamtor4, Pxt, CG1231, Ctu1, mld, CG15533, vls, Boot, Tango9, Orc2, Pex2, Flo1, Nup62,
E(spl)m8-HLH, Fsn, nac, CG5131, CSN6, Mlc-c, RpS19b, CG1637, Klp3A, Hap40, CG6321, lok, CG5191, CG7420, CG12746, mRpS9, Ppt2, Ercc1, ND-B15, CG9328, lig, mahj, EloB, CG34446, dmpd,
Etl1, CG32772, Mfap1, CG33777, CG8042, Incenp, Tre1, CG43897, pygo, Galphai, Tim8, oaf, CG1582, mRRF1, CG31441, CG15412, NijC, Su(dx), sli, sqh, Cdc6, CG42336, vig, srl, Itpr,
vers, msl-1, CG4502, CG9386, CG8243, Jon65Ai, Ccz1, Nuak, mim, tral, Fbl6, CG17019, wts, Nedd8, Chchd2, CG15375, ScpX, Roc1a, Slbp, IKKbeta, Rh4, CG34200, CheA29a, CG42238, nrv2,
Dek, CG4951, CG11756, CG6845, RpS18, fz4, Fdx1, crb, Surf4, CG14757, Vha100-1, mtd, CG5290, Caf1-55, Npc2e, subdued, CG31465, Fitm, Uba3, RpS5b, CG3744, Zip48C, Lamtor1, CG14130, MFS15,
Vps15, Nmt, Uba1, Fancm, CG7840, CG4324, wol, CG33107, CG9427, CG11791, FBgn0036660, OSCP1, CG5592, CG9609, drongo, CG4174, Ctr9, CG18336, REG, Ent2, CG11149, pie, CG10863, Wsck, CG7755,
CheB93a, Arms, alc, Xpac, emei, CG14210, gdl-ORF39, mthl1, Sps1, AMPdeam, AP-1gamma, CG4199, Syx13, Cht2, CG11362, baz, Tango5, SMC5, CG13970, bsd, CG32473, mei-38, DCTN5-p25, CG13955, Gmap,
ThrRS, mst, Sans, CG2604, Drsl6, Zwilch, bchs, Or9a, mAcon1, CG4045, CG34149, CG7694, CG14811, Mov10, CG12299, Rpn1, Dhc64C, CG34008, CG34315, Dph5, CG8677, GstE13, CG3163, Prim2, CG11300,
CG30103, dj-1beta, CG8249, Cdc2rk, scaf6, Sln, CG32533, SCaMC, dop, CG14907, CG8079, Oda, Nadk2, alphaTub84B, CG8209, CG5323, Prosbeta2R2, Ku80, CG4676, Art4, ND-ACP, CG1271, Ctu2, CG13088, CG31467,
CG16989, Trs31, Sap47, wcd, FBgn0038421, tapas, mtDNA-helicase, Arp53D, CG12118, Plekhm1, Las, bun, CG31729, Pgd, cact, Rel, BI-1, Cnb, Urm1, Nemp, Nup358, Cdk7, CG32706, CG14630, bwa,
PIG-B, CG12974, cpa, pain, CG13562, CG8861, Orai, CG5934, Kdm5, CG14545, pyx, CG8891, Pka-R1, Nup35, dhd, cav, CG3308, Es2, lncRNA:CR42862, PGRP-LD, Lcp9, CG3719, Dad, CG31751, mahe,
CG1737, Faf2, ana3, CG31064, bic, CCT2, Daxx, Mco4, eas, Gk2, CG8097, CycE, Epg5, Fign, Nep1, Pcd, bisc, mRpL36, EMC4, kdn, Snm1, Pof, BaraC, sel, Ent1,
Rbf, Pdp, Hpr1, CG3434, bc10, CG5377, IFT52, CG6204, Mad, CG12728, FBgn0035195, CG11327, Spt7, ergic53, unk, Not1, Droj2, tko, CG31633, Rbf2, nsl1, chn, CG30373, MED22, Kdm2,
Dim1, Nagk, Manf, eIF2A, CG12316, PolZ1, Mul1, CG6511, Mtmr6, CG11970, Cpr, CG17652, Ts, p23, SNF4Agamma, MCU, CG5577, Spt-I, MEP-1, ben, Tom7, CG7730, CG17778, CR30374, atl,
CG5653, mtgo, Cks30A, app, CG1636, RYBP, CG4259, CG3505, dah, mRpS28, mu2, Zip99C, CG32344, CG10959, Glyp, CG9117, CG7550, Tsr1, CG11279, nmo, Mipp2, CG15922, CG13690, IntS12, Nup107,
Mos, Lnk, CG33111, babo, CG7997, CG10576, Smg6, Sf3b2, DCP1, Su(var)2-10, FBgn0265434, CG3662, cer, Coq2, CG11779, Eno, Cont, Liprin-alpha, CG31922, CG14684, CG10674, msd5, LPCAT, CG2162, ken,
CG12121, Gdap1, borr, sub, beta4GalNAcTA, Mink, chic, CG32813, maf-S, Gr5a, CG1789, conv, kin17, Cap-D2, Sgt1, slv, phr, Spase22-23, Nrg, Glys, Naprt, spn-E, NC2beta, Atg14, CG10321,
CG5098, mRpL11, CG2852, thr, Sws1, CG14309, CG10252, NijA, Myt1, Hrb27C, CG12123, CG11109, CG1910, Marcal1, Larp4B, CG5886, CG8230, heph, cyc, egh, eIF4A, CG4627, Naa15-16, Top3alpha, Nnk,
rdgBbeta, Rcc1, Polr3B, E2f1, jigr1, Vinc, Mpp6, Pstk, Rad1, Vang, CG33557, BEAF-32, Ada, CG31898, CG33632, CG18731, Plc21C, SMC6, Lint-O, pr, CG32264, CG7639, CG32263, Orc5, Tbcc,
myd, Cyt-b5, FBgn0259705, Pmm2, CG6125, cin, CG31229, P58IPK, CG30161, l(1)G0020, BRWD3, Dd, mRpL9, CG10428, mys, EMRE, Cdc7, CG8159, eIF3e, FBgn0083984, CG6665, Ipk1, Pfdn1, mRpS21, SmF,
Usp15-31, psq, Vps28, PGS1, CG4935, Su(H), Pop4, wapl, CG33228, rush, SLIRP1, CG1640, CG15356, CG14995, CG33203, CG34313, Mbs, CG14646, homer, CG10418, CaBP1, beta4GalT7, Sptz, CG10866, Clp,
CG13192, sbm, Nadk1b, Rrp46, HemK1, Mcm10, Drp1, CG2260, CG9590, CG12499, Sbf, rogdi, CG12766, gkt, CG6418, CG10445, CG4679, CG32409, CG9922, RpL24-like, cona, Tspo, asp, CG9240, Z600,
AdipoR, RpLP1, CG30105, r, CG13893, Ufsp1, msb1l, Lztr1, Nnf1b, PGAP5, Dcr-2, dgt1, tomb, Ist1, Bmcp, CG7341, tef, CG3793, MTPAP, ncd, CG7289, Aduk, Rad51D, CG11334, FBgn0034967,
CG44836, Tsf2, fliI, IntS14, CLIP-190, SCAP, osa, Cyp6u1, CG17977, Nt5c, CG4456, mof, Sec8, Corp, Cmpk, CG10222, Rfx, Nop60B, Ndf, Idh3b, Srp54, Dhfr, CG2116, nst, CG15120,
CG30383, CG11698, Syx1A, CG1492, CG11291, CG9107, Bx, ninaG, sno, Kyat, Mcm7, Efr, Pp2A-29B, CG9044, FBgn0019947, GCS1, CG9705, Hydr2, CG8611, Dlip3, CG9581, mia, CG9839, Usp30, eIF2Bdelta,
Cox11, FBgn0260388, Gar1, Mccc1, CG17574, dnd, robo1, Arc42, His2Av, Cul5, gro, Pgant7, MAGE, stck, Rim2, CG8924, Vav, Strump, GEFmeso, Trmt6, Ide, Gr97a, Vps29, mrj, Rab19,
Wee1, Btnd, RpL37-1, Xrcc2, Pfrx, Tailor, Buffy, CG31643, CG7488, simj, CG30184, CG8478, Vps4, FBgn0262742, qless, msps, HmgD, ebi, Pi3K68D, Nulp1, Mvl, gig, MICU3, BthD, CG3534,
CG33229, Su(Tpl), CG14864, Tsp42Ea, VhaSFD, FBgn0026753, CG2767, CG14244, CG32100, CG13630, CG30108, Taf4, ssp3, CG43367, mRpL18, CG30033, tweek, CG42376, CG8173, Ravus, Hmt4-20, RpL30, CG31960, CG9752, CG32061,
Su(var)3-3, CG33493, Alr, CG11693, Vha16-5, mdy, CD98hc, ASPP, uncNacbeta, RhoBTB, hd, Npl4, l(3)L1231, PolE2, ATPsyndelta, CG31928, CG14722, ScsbetaA, FBgn0033356, Ntan1, Smurf, CG10336, Roc2, CG8060, Chchd3,
Arp2, egg, CG13516, CG2694, tor, CG34132, cpb, CG30109, msl-3, U2A, Gbeta5, Parg, RecQ4, CG5080, cN-IIIB, kuz, SkpA, Hip1, Ctl1, Arl2, Cp190, SoYb, RpL13, trus, CG33169,
jumu, CG15208, Usp16-45, Start1, EMC2A, cert, CG8768, CG15073, Wwox, Bacc, ksh, CG16721, ACXD, CG5510, FBgn0033466, Rpn2, Act42A, ScsbetaG, CG31635, Aprt, PIG-N, lmgA, CG12134, mRpL12, fray,
PCNA, fan, CG1738, CG31125, dlg1, Yod1, HtrA2, CG17127, Sas-6, mRpL38, aPKC, HSPC300, CG11808, rtet, CG9467, Larp7, CG5793, CG7766, Syx7, CG14434, Zip88E, CG30195, CG5235, VhaAC39-2, Cfp1,
CG4611, CG11200, CG14100, CG32679, Xbp1, ldbr, CG2685, CG14990, mRpL32, fzy, rempA, S2P, CG16926, Pi4KIIalpha, Prp3, Prosalpha4, alphaTub84D, Spase25, Rs1, nonA-l, mthl7, CG15118, Uxs, CG9150, CG12320,
timeout, TyrRS-m, HmgZ, CG8578, Tsen54, CG14868, CG13175, CG17597, botv, FBgn0038035, CG7772, Fit2, CG31388, flw, spirit, ArfGAP1, CG17249, qtc, alpha-Man-IIb, Ccdc114, tum, CG12024, dmrt93B, Sras, CG14795,
Fem-1, Hsc70-5, Dso2, IFT57, Vps50, mud, CG8093, CG11178, Tsp26A, GCS2beta, CG34229, CG14052, swm, CG4537, Ptip, CG14074, CG5757, Blm, casp, CG5455, Cenp-C, HnRNP-K, CG10254, CG4806, wkd,
mRpS7, Hgsnat, Ufd1, CG14883, CG42239, CG42296, CG11788, Alg13, CG6409, CG17562, dao, Rab4, msd1, CG30001, FBgn0037636, CG10307, CG15710, mip120, CG13748, TM4SF, TM9SF3, CG14218, FBgn0033342, Oseg4, ND-13B,
shg, CG2017, CG4970, Taf7, mRpS14, Fnta, CG17065, Mef2, CG3589, ND-23, Acph-1, UQCR-6.4, Rcd2, CG10907, CG5854, Dbp73D, COX5B, twy, PIG-T, CG10340, galla-1, CrebB, CG4554, Smg5, Orc3,
mora, CG4210, Nadk1a, Ankrd49, Lis-1, dre4, CG6154, Atg16, CG16964, CG13001, Tbce, CG1542, CG8950, CG32554, eIF2alpha, stj, Roe1, Ypel, Dab, stau, anox, CG34404, CG8281, CG3704, CG7985,
UbcE2H, PPP4R2r, CG6726, CG31698, l(2)dtl, CG12991, Gapdh1, CG12617, Tpr2, gdl, SmE, Strn-Mlck, CG33964, CG18508, Keap1, SerT, ENGase, Gasz, Klp68D, CG13599, Ipp, PH4alphaEFB, CG11601, Papst2, CG34194,
phu, ro, slgA, Jasper, CG5043, Rsph4a, Ice2, CG14667, FBgn0024332, Edem1, mew, CG2924, CG5608, Pis, sni, coro, CG32708, CG32195, snf, CG8128, ana2, Spt20, CG2211, Lmpt, levy,
Sam-S, polybromo, Hexim, CG7741, tefu, Tis11, Slh, CG5555, CG15343, Dpm3, CG13077, phtf, wash, Prim1, Cap-D3, FBgn0261381, CG14543, CG8858, Gcn2, Rab23, brn, CG13585, eIF3d1, Idh, SuUR,
Jon25Bi, CG11737, Hen1, DCTN4-p62, AMPKalpha, Aasdh, Rassf, CG13751, CG4282, Setx, CG3168, CG14322, CG12012, Srp14, CG3631, PNKP, CG33672, RanBPM, CG3847, CG5033, Pisd, Dgkepsilon, nom, CG7841, Pak3,
CR31958, Cyt-c1L, CG10265, CG6966, Pyroxd1, mad2, tty, vari, CG10341, SMC2, l(3)mbt, Myo61F, Vlet, Polr2G, ari-1, CycB3, CG5004, if, Spt, GckIII, TM9SF4, CG11007, dgt6, Ald1, CG7724,
FBgn0019948, AP-2alpha, Mst85C, Cp110, rump, CG7945, Invadolysin, hdm, Regnase-1, CG30427, CG7083, CG10934, CG10492, CG2076, CG12522, Cpr60D, l(2)k05819, CG16953, ouib, FBgn0000054, PIG-A, CG4020, Ced-12, roh, Pif1,
D1, aft, wmd, CG6707, nonC, sut1, tmod, Nhe1, Meltrin, CG15111, CG3225, dom, lncRNA:CR32368, Dph1, CG10462, mms4, PGRP-LE, CG32767, Txl, Alp1, CG9471, CG15742, Ero1L, CG6638, Wdfy2,
CG14182, PIG-Wb, Ets97D, CG5013, REPTOR-BP, pigs, CtsF, FBgn0038052, su(w[a]), tex, CG9784, CG4610, CG31915, vib, PolD1, Polr2F, CG13868, arm, TRAM, Elp2, Ankle2, CG9018, mthl2, CG2061, CG9577,
TTLL15, FBgn0267727, CCT7, Phf7, CG15404, betaCOP, CSN8, gammaCOP, Prosbeta6, Hsp67Bc, CG31373, beg, FBgn0000409, CG3760, CG43155, ND-B12, CycG, parvin, Pdha, FBgn0031308, Ykt6, Hnf4, Ssu72, Chd3, Rtnl2,
hng2, Vago, RpL41, CG34308, twe, CHMP2B, lmgB, Polr2L, GstT1, GstO2, RnrS, TrxT, uzip, lectin-22C, mute, endos, sn, strat, CG7276, CG1941, Nnf1a, CG9663, CG3226, LanB2, CG9799,
Tsp42Eq, CG44838, CG11127, ND-B16.6, CG3594, CG3918, Prosbeta1, TBC1D5, pbl, dtn, HBS1, Cmtr1, CG42542, Hsc70-4, CG32075, Rh5, Sce, Fpgs1, Kots, CG8788, CG17801, Mapmodulin, Usp47, CG6683, tos,
Ids, Slu7, CG30096, PTP-ER, CG10347, how, Mst36Fa, CenB1A, JMJD7, hang, RhoGAPp190, Sod1, CG3223, CG34133, sip1, CG31626, CG4069, krimp, meigo, Fibp, DPCoAC, Rilpl, nod, dac, CG17819,
Cks85A, Psf3, Ssadh, dap, Sc2, zf30C, Trpgamma, Dolk, mdlc, Dcp-1, IleRS-m, Prx3, Cdep, CG30020, CG11141, sky, FBgn0261353, Ndc80, bur, shu, PolA1, Ubc10, Hex-t2, Vajk4, squ,
DIP2, CG9515, CG12025, CG32104, DnaJ-1, foi, Diap1
